Pathway figure: Mechanisms of pathogenesis of inborn errors of SL metabolism
Paper: A perilous path: the inborn errors of sphingolipid metabolism. Teresa M. Dunn, et al. J Lipid Res. 2019 Mar;60(3):475-483. PMC6399501, Fig. 2
Candidate Homo sapiens genes, from OCR of the figure and alias matching: SGPL1, GBA1, HEXB, UGCG, CERS3, KDSR, SPTLC1, SPTLC2

Caption: Mechanisms of pathogenesis of inborn errors of SL metabolism. A: Overaccumulation of toxic lipids. In HNAS1, mutations in either the SPTLC1 or SPTLC2 subunit of SPT increase utilization of alanine or glycine at the expense of serine for the increased production of deoxysphingosine. The deoxysphingosine can only proceed to deoxyceramide formation and cannot move farther down the pathway for complex sphingolipid synthesis or through the canonical degradation sphingolipid pathway. Accumulation of toxic deoxy-SLs result. SS: small subunit of SPT, SPTSSA. B: Overaccumulation of bioactive lipids. Mutations in S1P lyase cause nephrotic syndrome type 14 and block the only exit for sphingolipid substrate out of the SL metabolic pathway. As a consequence, S1P accumulates and some S1P is converted to sphingosine and ceramide, increasing levels of S1P, sphingosine, and ceramide. Each of these SLs is bioactive: excess S1P activates S1P receptors and sphingosine and ceramide trigger pathways causing apoptosis. In patients with SGPL1 deficiency, these SL alterations may contribute to the multisystemic manifestations in the disease (). The elevated circulating and tissue S1P levels may alter S1P receptor signaling to impair lymphocyte trafficking and cause immunodeficiency. Elevated levels of pro-apoptotic sphingosine and ceramide may contribute to neurologic symptoms. C: Disruption of a critical physiologic process. Establishment of the epidermal permeability barrier, which is essential for life, is critically dependent on the synthesis and metabolism of SLs. 3-Ketosphinganine reductase (KDSR) forms dihydrosphingosine and ceramide synthase 3 (CERS3), which is highly abundant in the epidermis, produces ceramide with very-long chain ω -hydroxy fatty acids, which are then acylated with linoleic acid to form acyl-ceramide. Glucosylation of acyl-ceramide by glucosylceramide transferase (UGCG) is believed to be required for the intracellular transport of lipids as lamellar bodies for secretion into the extracellular space at the stratum corneum. The secreted acyl-GlcCeramide is processed by glucocerebrosidase (GBA1) for proper formation of lipid lamellae and protein-bound ceramide in the stratum corneum to produce an intact permeability barrier. Biallelic mutations in each of the KDSR, CERS3, UGCG, or GBA1 genes cause forms of epidermal permeability barrier abnormalities. D: Disruption of a critical cellular process. Lysosomal sphingolipid accumulation in Sandhoff (HEXB) and Gaucher (GBA1) diseases blocks autophagy, which is a critical self-degradative process for the removal of damaged organelles and aggregated proteins. An autophagy defect results in the cellular accumulation of damaged organelles and aggregated proteins and inflammation, which can lead to cellular dysfunction and apoptosis. Heterozygous mutations in GBA1 increase the risk of Parkinson’s disease by possibly causing lysosome/autophagy dysfunction (). Oligosaccharide structures are illustrated by colored symbols. Substrate names are presented in gray rounded boxes, genes are presented in green text, and disorders are presented in boxed red arrows. An asterisk identifies a disease predisposition associated with a gene variant. 1 Progressive symmetric erythrokeratoderma. 2 Autosomal recessive congenital ichthyosis.
